Organism: Mus musculus

Ligands in cell-cell communication lists:
- Sphingosine 1-phosphate: listed by MEBOCOST; metabolite receptor

Receptor: Gpr63
Protein name: Probable G protein-coupled receptor 63